MNXR172352: meprin A

Reaction: Arg-Pro-Pro-Gly-Npa (MNXM1099820) + Arg-Pro-Phe-Arg (MNXM1099824) = Arg-Pro-Pro-Gly-Npa-Arg-Pro-Phe-Arg (MNXM1099825) + H2O (WATER)
Not balanced or not checked.
EC numbers: 3.4.24.18 (meprin A)

The same reaction in each source database:
- SABIO-RK 14494: H2O + Arg-Pro-Pro-Gly-Npa-Arg-Pro-Phe-Arg = Arg-Pro-Pro-Gly-Npa + Arg-Pro-Phe-Arg
